RHEA:20880: omega-hydroxydecanoate dehydrogenase

Enzyme classification: EC 1.1.1.66, omega-hydroxydecanoate dehydrogenase
Equation: 10-hydroxydecanoate + NAD(+) = 10-oxodecanoate + NADH + H(+)
Participants:
- 10-hydroxydecanoate [10-hydroxycaprate]: CHEBI:11305; formula C10H19O3, charge -1; SMILES O=C([O-])CCCCCCCCCO
- NAD(+) [NAD(1−)]: CHEBI:57540; formula C21H26N7O14P2, charge -1; SMILES NC(=O)c1ccc[n+]([C@@H]2O[C@H](COP(=O)([O-])OP(=O)([O-])OC[C@H]3O[C@@H](n4cnc5c(N)ncnc54)[C@H](O)[C@@H]3O)[C@@H](O)[C@H]2O)c1
- 10-oxodecanoate [10-oxocaprate]: CHEBI:58022; formula C10H17O3, charge -1; SMILES O=CCCCCCCCCC(=O)[O-]
- NADH [NADH(2−)]: CHEBI:57945; formula C21H27N7O14P2, charge -2; SMILES NC(=O)C1=CN([C@@H]2O[C@H](COP(=O)([O-])OP(=O)([O-])OC[C@H]3O[C@@H](n4cnc5c(N)ncnc54)[C@H](O)[C@@H]3O)[C@@H](O)[C@H]2O)C=CC1
- H(+) [hydron]: CHEBI:15378; formula H, charge 1; SMILES [H+]
Reaction SMILES (left to right): O=C([O-])CCCCCCCCCO.NC(=O)C1=CC=C[N+]([C@@H]2O[C@H](COP(=O)([O-])OP(=O)([O-])OC[C@H]3O[C@@H](N4C=NC5=C4N=CN=C5N)[C@H](O)[C@@H]3O)[C@@H](O)[C@H]2O)=C1>>[H]C(=O)CCCCCCCCC(=O)[O-].NC(=O)C1=CN([C@@H]2O[C@H](COP(=O)([O-])OP(=O)([O-])OC[C@H]3O[C@@H](N4C=NC5=C4N=CN=C5N)[C@H](O)[C@@H]3O)[C@@H](O)[C@H]2O)C=CC1.[H+]
Status: approved, chemically balanced.
Gene Ontology function: GO:0050153 omega-hydroxydecanoate dehydrogenase activity
Cross-references: MetaCyc OMEGA-HYDROXYDECANOATE-DEHYDROGENASE-RXN; Reactome R-HSA-9971258.1; KEGG R03886
Specific form of: a primary alcohol + NAD(+) = an aldehyde + NADH + H(+) (RHEA:10736); an omega-hydroxy fatty acid + NAD(+) = an omega-oxo fatty acid + NADH + H(+) (RHEA:39035)

Enzymes curated in Swiss-Prot (3 proteins, 3 organisms):
- Homo sapiens (Human): ADH7, All-trans-retinol dehydrogenase [NAD(+)] ADH7 (P40394; physiological direction left-to-right; experimental; PMID:9600267)
- Mus musculus (Mouse): Adh7, All-trans-retinol dehydrogenase [NAD(+)] ADH7 (Q64437; physiological direction left-to-right; by similarity)
- Rattus norvegicus (Rat): Adh7, All-trans-retinol dehydrogenase [NAD(+)] ADH7 (P41682; physiological direction left-to-right; by similarity)

Literature: PMID:9600267, PMID:13771448, PMID:14202238
